Gluconeogenesis in Deinococcus radiodurans (strain ATCC 13939 / DSM 20539 / JCM 16871 / CCUG 27074 / LMG 4051 / NBRC 15346 / NCIMB 9279 / VKM B-1422 / R1)

Class: Carbohydrate biosynthesis

Member: Phosphoenolpyruvate carboxykinase (ATP), gene pckA (DR_0977), UniProt Q9RVP6, EC 4.1.1.49
  oxaloacetate + ATP = phosphoenolpyruvate + ADP + CO2 [RHEA:18617]
  Cofactors: Mn(2+)
  Location: Cytoplasm
  Function: Involved in the gluconeogenesis. Catalyzes the conversion of oxaloacetate (OAA) to phosphoenolpyruvate (PEP) through direct phosphoryl transfer between the nucleoside triphosphate and OAA.
  Evidence for the pathway: by sequence model
Member: Glucose-6-phosphate isomerase, gene pgi (DR_1742), UniProt Q9RTL8, EC 5.3.1.9
  alpha-D-glucose 6-phosphate = beta-D-fructose 6-phosphate [RHEA:11816]
  Location: Cytoplasm
  Evidence for the pathway: by sequence model
Member: Phosphoenolpyruvate synthase, gene ppsA (DR_1727), UniProt O83026, EC 2.7.9.2
  pyruvate + ATP + H2O = phosphoenolpyruvate + AMP + phosphate + 2 H(+) [RHEA:11364]
  Cofactors: Mg(2+)
  Function: Catalyzes the phosphorylation of pyruvate to phosphoenolpyruvate.
Member: Triosephosphate isomerase, gene tpiA (DR_1339), UniProt Q9RUP5, EC 5.3.1.1
  D-glyceraldehyde 3-phosphate = dihydroxyacetone phosphate [RHEA:18585] PMID:26206330
  Location: Cytoplasm
  Evidence for the pathway: by sequence model
